A drug

[Properties]
* Component: Proxyphylline, Ephedrine hydrochloride, Phenobarbital

[Efficacy]
* Antiasthmatic

[Interactions]
* CYP induction: CYP3A

[Class]
* Metabolizing enzyme inducer
* DG02853  CYP3A/CYP3A4 inducer

This drug is Proxyphylline, ephedrine hydrochloride and phenobarbital.
KEGG drug D04307
Also called: Asthmolysin D (TN)

[Classification]
* Anatomical Therapeutic Chemical (ATC) classification > R RESPIRATORY SYSTEM > R03 DRUGS FOR OBSTRUCTIVE AIRWAY DISEASES > R03D OTHER SYSTEMIC DRUGS FOR OBSTRUCTIVE AIRWAY DISEASES > R03DB Xanthines and adrenergics > R03DB03 Proxyphylline and adrenergics
* Drug groups > Metabolizing enzyme inducer > DG02853  CYP3A/CYP3A4 inducer
* Drug metabolizing enzymes and transporters [br08309.html] > Drug metabolizing enzymes

[Comment]
* Phenobarbital is an inducer of CYP3A.
* ATC code: R03DB03

[Cross-references]
* PubChem: 17398048
